Vanadates
Anas platyrhynchos, Comparative Toxicogenomics Database, MeSH D014638

Vanadates results in increased expression of mRNA:
- ATF4, ATG12, ATG5, BECN1, DDIT3, EEF1D, EIF2AK3, MAP1LC3A, MAP1LC3B, MTOR (PMID 35588787)

Vanadates results in increased expression of protein:
- ATG5, BECN1, DDIT3, HSPA5 (PMID 35588787)

Vanadates results in increased phosphorylation of protein:
- EIF2AK3 (PMID 35588787)

Vanadates results in increased lipidation of protein:
- MAP1LC3B (PMID 35588787)

Vanadates results in decreased expression of mRNA:
- SQSTM1 (PMID 35588787)

Vanadates results in decreased expression of protein:
- SQSTM1 (PMID 35588787)

Interactions in context:
- 7-methyl-5-(1-((3-(trifluoromethyl)phenyl)acetyl)-2,3-dihydro-1H-indol-5-yl)-7H-pyrrolo(2,3-d)pyrimidin-4-amine inhibits the reaction [Vanadates results in increased expression of ATF4 mRNA] (PMID 35588787)
- Chloroquine promotes the reaction [Vanadates results in increased expression of ATF4 mRNA] (PMID 35588787)
- 7-methyl-5-(1-((3-(trifluoromethyl)phenyl)acetyl)-2,3-dihydro-1H-indol-5-yl)-7H-pyrrolo(2,3-d)pyrimidin-4-amine inhibits the reaction [Vanadates results in increased expression of ATG12 mRNA] (PMID 35588787)
- 7-methyl-5-(1-((3-(trifluoromethyl)phenyl)acetyl)-2,3-dihydro-1H-indol-5-yl)-7H-pyrrolo(2,3-d)pyrimidin-4-amine inhibits the reaction [Vanadates results in increased expression of ATG5 mRNA] (PMID 35588787)
- 7-methyl-5-(1-((3-(trifluoromethyl)phenyl)acetyl)-2,3-dihydro-1H-indol-5-yl)-7H-pyrrolo(2,3-d)pyrimidin-4-amine inhibits the reaction [Vanadates results in increased expression of ATG5 protein] (PMID 35588787)
- 7-methyl-5-(1-((3-(trifluoromethyl)phenyl)acetyl)-2,3-dihydro-1H-indol-5-yl)-7H-pyrrolo(2,3-d)pyrimidin-4-amine inhibits the reaction [Vanadates results in increased expression of BECN1 mRNA] (PMID 35588787)
- 7-methyl-5-(1-((3-(trifluoromethyl)phenyl)acetyl)-2,3-dihydro-1H-indol-5-yl)-7H-pyrrolo(2,3-d)pyrimidin-4-amine inhibits the reaction [Vanadates results in increased expression of BECN1 protein] (PMID 35588787)
- 7-methyl-5-(1-((3-(trifluoromethyl)phenyl)acetyl)-2,3-dihydro-1H-indol-5-yl)-7H-pyrrolo(2,3-d)pyrimidin-4-amine inhibits the reaction [Vanadates results in increased expression of DDIT3 mRNA] (PMID 35588787)
- Chloroquine promotes the reaction [Vanadates results in increased expression of DDIT3 protein] (PMID 35588787)
- 7-methyl-5-(1-((3-(trifluoromethyl)phenyl)acetyl)-2,3-dihydro-1H-indol-5-yl)-7H-pyrrolo(2,3-d)pyrimidin-4-amine inhibits the reaction [Vanadates results in increased expression of EEF1D mRNA] (PMID 35588787)
- 7-methyl-5-(1-((3-(trifluoromethyl)phenyl)acetyl)-2,3-dihydro-1H-indol-5-yl)-7H-pyrrolo(2,3-d)pyrimidin-4-amine inhibits the reaction [Vanadates results in increased expression of EIF2AK3 mRNA] (PMID 35588787)
- 7-methyl-5-(1-((3-(trifluoromethyl)phenyl)acetyl)-2,3-dihydro-1H-indol-5-yl)-7H-pyrrolo(2,3-d)pyrimidin-4-amine inhibits the reaction [Vanadates results in increased phosphorylation of EIF2AK3 protein] (PMID 35588787)
- Chloroquine promotes the reaction [Vanadates results in increased expression of EIF2AK3 mRNA] (PMID 35588787)
- Chloroquine promotes the reaction [Vanadates results in increased phosphorylation of EIF2AK3 protein] (PMID 35588787)
- Chloroquine promotes the reaction [Vanadates results in increased expression of HSPA5 protein] (PMID 35588787)
- 7-methyl-5-(1-((3-(trifluoromethyl)phenyl)acetyl)-2,3-dihydro-1H-indol-5-yl)-7H-pyrrolo(2,3-d)pyrimidin-4-amine inhibits the reaction [Vanadates results in increased expression of MAP1LC3A mRNA] (PMID 35588787)
- 7-methyl-5-(1-((3-(trifluoromethyl)phenyl)acetyl)-2,3-dihydro-1H-indol-5-yl)-7H-pyrrolo(2,3-d)pyrimidin-4-amine inhibits the reaction [Vanadates results in increased expression of MAP1LC3B mRNA] (PMID 35588787)
- 7-methyl-5-(1-((3-(trifluoromethyl)phenyl)acetyl)-2,3-dihydro-1H-indol-5-yl)-7H-pyrrolo(2,3-d)pyrimidin-4-amine inhibits the reaction [Vanadates results in increased lipidation of MAP1LC3B protein] (PMID 35588787)
- Chloroquine promotes the reaction [Vanadates results in increased lipidation of MAP1LC3B protein] (PMID 35588787)
- Chloroquine inhibits the reaction [Vanadates results in decreased expression of SQSTM1 protein] (PMID 35588787)

Effects on cell and tissue processes:
- 7-methyl-5-(1-((3-(trifluoromethyl)phenyl)acetyl)-2,3-dihydro-1H-indol-5-yl)-7H-pyrrolo(2,3-d)pyrimidin-4-amine inhibits the reaction [Vanadates results in increased autophagosome assembly], in Kidney Tubules, Epithelial Cells, Cells, Cultured, Intracellular Space (PMID 35588787)
- Chloroquine promotes the reaction [Vanadates results in increased autophagosome assembly], in Kidney Tubules, Epithelial Cells, Cells, Cultured, Intracellular Space (PMID 35588787)
- Vanadates results in increased autophagosome assembly, in Kidney Tubules, Epithelial Cells, Cells, Cultured, Intracellular Space (PMID 35588787)
- 7-methyl-5-(1-((3-(trifluoromethyl)phenyl)acetyl)-2,3-dihydro-1H-indol-5-yl)-7H-pyrrolo(2,3-d)pyrimidin-4-amine inhibits the reaction [[Vanadates affects cellular calcium ion homeostasis] which results in increased abundance of Calcium], in Kidney Tubules, Epithelial Cells, Cells, Cultured, Intracellular Space (PMID 35588787)
- Chloroquine promotes the reaction [[Vanadates affects cellular calcium ion homeostasis] which results in increased abundance of Calcium], in Kidney Tubules, Epithelial Cells, Cells, Cultured, Intracellular Space (PMID 35588787)
- Vanadates affects cellular calcium ion homeostasis, in Kidney Tubules, Epithelial Cells, Cells, Cultured, Intracellular Space (PMID 35588787)
- [Vanadates affects cellular calcium ion homeostasis] which results in increased abundance of Calcium, in Kidney Tubules, Epithelial Cells, Cells, Cultured, Intracellular Space (PMID 35588787)
